Illustration of resistance mechanisms to targeted therapies and effective combinatorial treatments
Discrete dynamic network modeling of oncogenic signaling: Mechanistic insights for personalized treatment of cancer. Jorge G.T. Zañudo, et al. Curr Opin Syst Biol. 2018 Jun;9:1-10. PMC7487767, F2

Illustration of resistance mechanisms to targeted therapies and effective combinatorial treatments. (A) The identified mechanisms of resistance to targeted inhibition of signaling through an oncogene , include the reactivation of the oncogene or of nodes that mediate its effect on a cancer phenotype, alterations that drive the same cancer phenotype through an overlapping or parallel pathway, or alterations that drive different cancer hallmark phenotypes. All of these resistance mechanisms can be mapped to relevant intra-cellular networks through systems biology methods. Panel B illustrates a network-based view of a cancer emergence, evolution and finally eradication trajectory. Cancer cells may develop adaptive (e.g. negative feedback-driven) or acquired resistance to a targeted treatment. Adaptive resistance may also aid the selection of certain alterations in the population of cancer cells. Dynamic modeling of the relevant intra-cellular networks can anticipate these resistance mechanisms and predict the most effective targeted therapy.
